Pathway: L-histidine biosynthesis
Organism: Shewanella sp. (strain W3-18-1)

Class: Amino-acid biosynthesis

Sub-pathway: L-histidine from 5-phospho-alpha-D-ribose 1-diphosphate
Step 4 of 9: 1-(5-phosphoribosyl)-5-[(5-phosphoribosylamino)methylideneamino] imidazole-4-carboxamide isomerase, gene hisA (Sputw3181_1826), UniProt A1RJ17, EC 5.3.1.16
  1-(5-phospho-beta-D-ribosyl)-5-[(5-phospho-beta-D-ribosylamino)methylideneamino]imidazole-4-carboxamide = 5-[(5-phospho-1-deoxy-D-ribulos-1-ylimino)methylamino]-1-(5-phospho-beta-D-ribosyl)imidazole-4-carboxamide [RHEA:15469]
  Location: Cytoplasm
  Evidence for the pathway: by sequence model
Step 5 of 9: Imidazole glycerol phosphate synthase subunit HisF, gene hisF (Sputw3181_1825), UniProt A1RJ16, EC 4.3.2.10
  5-[(5-phospho-1-deoxy-D-ribulos-1-ylimino)methylamino]-1-(5-phospho-beta-D-ribosyl)imidazole-4-carboxamide + L-glutamine = D-erythro-1-(imidazol-4-yl)glycerol 3-phosphate + 5-amino-1-(5-phospho-beta-D-ribosyl)imidazole-4-carboxamide + L-glutamate + H(+) [RHEA:24793]
  Location: Cytoplasm
  Function: IGPS catalyzes the conversion of PRFAR and glutamine to IGP, AICAR and glutamate. The HisF subunit catalyzes the cyclization activity that produces IGP and AICAR from PRFAR using the ammonia provided by the HisH subunit.
  Evidence for the pathway: by sequence model
